# UBE2J1
Organism: Homo sapiens
Modification: ubiquitination
Protein name: Ubiquitin-conjugating enzyme E2 J1

Substrates and sites (the sources may list a subunit or partner of the modifying enzyme):
- DIO2: Lys237 [SIGNOR; PMID 29892818]; Lys244 [SIGNOR; PMID 29892818]